Saccharomyces cerevisiae S288C: enzymatic reactions outside pathways, EC 6.3

Source: YeastPathways

Reactions:
- a [lipoyl-carrier protein]-L-lysine + octanoate + ATP <=> a [lipoyl-carrier protein] N6-octanoyl-L-lysine + AMP + diphosphate + H+ (EC 6.3.1.20; RXN0-5098)
   enzyme: putative lipoate--protein ligase, encoded by AIM22 (YJL046W)
- [glycine cleavage system lipoyl-carrier protein]-L-lysine + ATP + (R)-lipoate => AMP + diphosphate + a [glycine-cleavage complex H protein] N6-[(R)-lipoyl]-L-lysine + H+ (EC 6.3.1.20; RXN0-1141)
   enzyme: putative lipoate--protein ligase, encoded by AIM22 (YJL046W)
- a [lipoyl-carrier protein]-L-lysine + (R)-lipoate + ATP => a [lipoyl-carrier protein]-N6-[(R)-lipoyl]-L-lysine + AMP + diphosphate + H+ (EC 6.3.1.20; RXN-17127)
   enzyme: putative lipoate--protein ligase, encoded by AIM22 (YJL046W)
- a [biotin carboxyl-carrier protein]-L-lysine + biotin + ATP => diphosphate + AMP + a [biotin carboxyl-carrier protein]-N6-biotinyl-L-lysine + H+ (EC 6.3.4.15; BIOTINLIG-RXN)
   enzyme: biotin:apoprotein ligase, encoded by BPL1 (YDL141W)
- a [biotin carboxyl-carrier-protein dimer]-N6-biotinyl-L-lysine + hydrogencarbonate + ATP => phosphate + a [carboxyl-carrier protein dimer]-N6-carboxybiotinyl-L-lysine + ADP + H+ (EC 6.3.4.14; BIOTIN-CARBOXYL-RXN)
   enzyme: biotin carboxylase, encoded by ACC1 (YNR016C); evidence: experimental, PMID 4628222
- ATP + detyrosinated α-tubulin + L-tyrosine => tyrosinated α-tubulin + ADP + phosphate + H+ (EC 6.3.2.25; 6.3.2.25-RXN)
   enzyme: putative tubulin tyrosine ligase, encoded by PBY1 (YBR094W)
- O-ureido-L-homoserine + L-aspartate + ATP => H+ + canavaninosuccinate + AMP + diphosphate (EC 6.3.4.5; RXN-10)
   enzyme: argininosuccinate synthase, encoded by ARG1 (YOL058W)
- (R)-4'-phosphopantothenate + L-cysteine + ATP => H+ + (R)-4'-phosphopantothenoyl-L-cysteine + diphosphate + AMP (EC 6.3.2.51; RXN66-555)
   enzyme: phosphopantothenate-cysteine ligase, encoded by CAB2 (YIL083C); evidence: experimental, PMID 19266201
- a (6S)-5-formyltetrahydrofolate + L-glutamate + ATP => a (6S)-5-formyltetrahydrofolate + ADP + phosphate (EC 6.3.2.17; RXN-6341)
   enzyme: tetrahydrofolate synthase, encoded by MET7 (YOR241W)
   enzyme: putative tetrahydrofolate synthase, encoded by RMA1 (YKL132C)
- L-glutamate + L-alanine + ATP => γ-L-glutamyl-D-alanine + ADP + phosphate + H+ (EC 6.3.2.2; RXN-20406)
   enzyme: glutamate--cysteine ligase, encoded by GSH1 (YJL101C)
- L-glutamate + (S)-2-aminobutanoate + ATP => γ-L-glutamyl-(S)-2-aminobutanoate + ADP + phosphate + H+ (EC 6.3.2.2; RXN-20400)
   enzyme: glutamate--cysteine ligase, encoded by GSH1 (YJL101C)
- 2 ATP + hydrogencarbonate + ammonium => 2 ADP + phosphate + carbamoyl phosphate + 2 H+ (EC 6.3.4.16; RXN-13202)
   enzyme: bifunctional carbamoylphosphate synthetase/aspartate transcarbamylase, encoded by URA2 (YJL130C)
- L-glutamine + an L-glutamyl-[tRNAGln] + ATP + H2O => L-glutamate + an L-glutaminyl-[tRNAGln] + phosphate + ADP + H+ (EC 6.3.5.7; 6.3.5.7-RXN)
   enzyme: glutaminyl-tRNA synthase (glutamine-hydrolysing), gene not recorded (protein CPX-416)
